Cyclopenthiazide
Homo sapiens, Comparative Toxicogenomics Database, MeSH D003518

Effects on cell and tissue processes:
- [Cyclopenthiazide co-treated with Potassium] results in decreased regulation of blood pressure, in Blood Vessels (PMID 3330028)
